Lcn2 (MGI:MGI:96757)
Organism: Mus musculus
Type: Gene Ontology causal activity model

Annotated activities:
- Lcn2 acts causally upstream of or within response to bacterium [PMID 23012479]
- Lcn2 acts causally upstream of or within extrinsic apoptotic signaling pathway in absence of ligand [PMID 16377569]
- Lcn2 acts causally upstream of or within response to virus [PMID 2542864]
Other statements:
- Lcn2 (located in extracellular region) [PMID 29402223]